Organism: Geobacter sp. (strain M21)

Sub-pathway: L-tryptophan from chorismate
Step 2 of 5: Anthranilate phosphoribosyltransferase, gene trpD (GM21_2260), UniProt C6DYM5, EC 2.4.2.18
  N-(5-phospho-beta-D-ribosyl)anthranilate + diphosphate = 5-phospho-alpha-D-ribose 1-diphosphate + anthranilate [RHEA:11768]
  Cofactors: Mg(2+)
  Function: Catalyzes the transfer of the phosphoribosyl group of 5-phosphorylribose-1-pyrophosphate (PRPP) to anthranilate to yield N-(5'-phosphoribosyl)-anthranilate (PRA).
  Evidence for the pathway: by sequence model
Step 3 of 5: N-(5'-phosphoribosyl)anthranilate isomerase, gene trpF (GM21_2257), UniProt C6DYM2, EC 5.3.1.24
  N-(5-phospho-beta-D-ribosyl)anthranilate = 1-(2-carboxyphenylamino)-1-deoxy-D-ribulose 5-phosphate [RHEA:21540]
  Evidence for the pathway: by sequence model
Step 5 of 5: Tryptophan synthase alpha chain, gene trpA (GM21_0895), UniProt C6E1P3, EC 4.2.1.20
  (1S,2R)-1-C-(indol-3-yl)glycerol 3-phosphate + L-serine = D-glyceraldehyde 3-phosphate + L-tryptophan + H2O [RHEA:10532]
  Function: The alpha subunit is responsible for the aldol cleavage of indoleglycerol phosphate to indole and glyceraldehyde 3-phosphate.
  Evidence for the pathway: by sequence model

Pathway: L-tryptophan biosynthesis (amino-acid biosynthesis) in Geobacter sp. (strain M21).
